# citrate synthase (unknown stereospecificity)
EC 2.3.3.16
Class: Transferases > Acyltransferases > Acyl groups converted into alkyl groups on transfer
Systematic name: acetyl-CoA:oxaloacetate C-acetyltransferase (thioester-hydrolysing)
Also called: citrate condensing enzyme; CoA-acetylating citrate oxaloacetate-lyase; citrate synthetase; citric synthase; citric-condensing enzyme; citrogenase; condensing enzyme (ambiguous); oxaloacetate transacetase; oxalacetic transacetase

## Reaction
* acetyl-CoA + H2O + oxaloacetate = citrate + CoA

## Reactions in KEGG
* Citrate + CoA <=> Acetyl-CoA + H2O + Oxaloacetate (R00351)

## Substrates
* acetyl-CoA; H2O; oxaloacetate

## Products
* citrate; CoA

## Comment
* This entry has been included to accommodate those citrate synthases for which the stereospecificity with respect to C-2 of oxaloacetate has not been established [cf. EC 2.3.3.1, citrate (Si)-synthase and EC 2.3.3.3, citrate (Re)-synthase].

## History
* EC 2.3.3.16 created 2014

## References
* Lohlein-Werhahn G et al. Purification and properties of an archaebacterial enzyme: citrate synthase from Sulfolobus solfataricus. Biol Chem Hoppe Seyler 369:109-13 (1988) PMID:3130075
* Sievers M et al. Purification and properties of citrate synthase from Acetobacter europaeus. FEMS Microbiol Lett 146:53-8 (1997) PMID:8997706
* Belova LL et al. Purification and characterization of citrate synthase from Methylobacterium extorquens--a methylotrophic producer of polyhydroxybutyrate. Biochemistry (Mosc) 62:71-6 (1997) PMID:9113733
* Lee S et al. Characterization of citrate synthase purified from Drosophila melanogaster. Mol Cells 7:599-604 (1997) PMID:9387145
* Maurus R et al. Insights into the evolution of allosteric properties. The NADH binding site of hexameric type II citrate synthases. Biochemistry 42:5555-65 (2003) PMID:12741811
